De novo biosynthesis of pyrimidine ribonucleotides
Organism: Saccharomyces cerevisiae. WikiPathways WP92.
Classified as: de novo pyrimidine biosynthetic pathway; classic metabolic pathway

Purine and pyrimidine nucleotides have many diverse and essential roles in the cell. They are precursors to DNA, RNA, and many important metabolites (for example CDP-diacylglycerol). Nucleotides can also be used as an energy source (primarily as ATP), signaling molecules, and cofactor components (for example coenzyme A).
In yeast, the initial steps of de novo pyrimidine biosynthesis are catalyzed by the bifunctional carbamoylphosphate synthetase/aspartate transcarbamylase Ura2p. In the first step, Ura2p catalyzes the synthesis of carbamoylphosphate from CO₂, ATP, and glutamine. In the second, Ura2p condenses carbamoylphosphate with aspartate to yield ureidosuccinate/carbamoyl-L-aspartate. Third, dihydroorotase (Ura4p) catalyzes closure of the pyrimidine ring of ureidosuccinate to form dihydroorotate (DHO). DHO, in turn, is oxidized to orotic acid (OA), condensed with phosphoribosyl pyrophosphate to form orotidine 5-monophosphate, and finally decarboxylated to yield UMP. These three steps are catalyzed by Ura1p, Ura5p/Ura10p, and Ura3p, respectively. UMP may then undergo further processing to form other pyrimidines.

Source: yeastgenome.org

Steps of the pathway:
- L-glutamine + (H₂O, CHO₃⁻, 2 ATP) is converted to carbamoyl-phosphate + (H⁺, phosphate, L-glutamate, 2 ADP) (catalysed by URA2)
- carbamoyl-phosphate + L-aspartate <=> carbamoyl-L-aspartate + phosphate (catalysed by URA2)
- carbamoyl-L-aspartate + H⁺ <=> dihydroorotate + H₂O (catalysed by URA4)
- dihydroorotate + an electron-transfer quinone is converted to orotate + an electron-transfer quinol (catalysed by URA1)
- orotate + PRPP is converted to orotidine-5'-phosphate + diphosphate (catalysed by (URA5, URA10))
- orotidine-5'-phosphate + H⁺ leads to UMP + CO₂ (catalysed by URA3)
- UMP + ATP is converted to UDP + ADP (catalysed by URA6)
- UDP + ATP leads to UTP + ADP (catalysed by EC 2.7.4.6)
- UTP + (H₂O, L-glutamine, ATP) leads to CTP + (phosphate, L-glutamate, ADP, H⁺) (catalysed by (URA7, URA8))

Gene products (9): URA2, URA1, URA6, URA4, URA7, URA5, URA8, URA10, URA3

Small molecules: CO₂ (Chemspider 274), UTP (PubChem-compound 6133), H₂O (HMDB0002111), carbamoyl-L-aspartate (PubChem-compound 279), H⁺ (Chemspider 1010), UMP (PubChem-compound 6030), carbamoyl-phosphate (PubChem-compound 3423467), CHO₃⁻ (Chemspider 749), UDP (PubChem-compound 1158), CTP (PubChem-compound 6176), L-aspartate (CHEBI:29991), orotidine-5'-phosphate (PubChem-compound 160617), dihydroorotate (Chemspider 1232048), orotate (Chemspider 942), ATP (CAS 1927-31-7), phosphate (CAS 14265-44-2), ADP (CAS 58-64-0), 2 ATP (CAS 1927-31-7), L-glutamine (CAS 56-85-9), L-glutamate (CAS 56-86-0), diphosphate (ChEBI 29888), 2 ADP (CAS 58-64-0), PRPP (CAS 97-55-2)

References:
- Wagner R et al. (1998) The ORF YBL042 of Saccharomyces cerevisiae encodes a uridine permease. FEMS Microbiol Lett. PMID 9485596
- de novo biosynthesis of pyrimidine ribonucleotides YeastPathways. URL https://pathway.yeastgenome.org/YEAST/NEW-IMAGE?type=PATHWAY&object=PYRIMID-RNTSYN-PWY
- Flynn PJ et al. (1999) Activation of transcription by metabolic intermediates of the pyrimidine biosynthetic pathway. Mol Cell Biol. PMID 9858611
- Ljungdahl PO et al. (2012) Regulation of amino acid, nucleotide, and phosphate metabolism in Saccharomyces cerevisiae. Genetics. PMID 22419079
- Potier S et al. (1990) Studies on transcription of the yeast URA2 gene. FEMS Microbiol Lett. PMID 2283036